Pathway figure: Protein association networks
Paper: Cannabidiol Modulates the Expression of Alzheimer’s Disease-Related Genes in Mesenchymal Stem Cells. Rosaliana Libro, et al. Int J Mol Sci. 2017 Jan;18(1):26. PMC5297661, F6
Candidate Homo sapiens genes, from OCR of the figure and alias matching: ECE1, ACE, IDE, CAMK2A, CAPN2, CAMK2B, ADAM9, BACE1, PSEN2, MAPK1, MAPT, NCSTN, PSENEN, MAPK12, HSPA4, TMED10, MAPK14, PTEN, HSP90AA1, HSP90AB1, HSPA2, UBB, UBE3A, UBE2D1, UBE2A, UBE2E1, UBE2D3, UBE2E2, UBE2V2

Caption: Protein association networks. The protein association network retrieved from STRING using the AD-related genes differentially modulated by CBD in GMSCs. The network circles represent proteins. The lines between the circles show the functional association. Co-expression evidence: black; database evidence: light blue; text mining evidence: yellow; experimental evidence: purple; co-occurrence evidence: blue; neighbourhood evidence: green; fusion evidence: red. The pink circles represent genes statistically correlated to the Alzheimer’s Disease pathway, according to the KEEG database, FDR = 4.19 × 1015.
